MNXR123681: unspecific monooxygenase

Reaction: trans-3-hydroxycotinine + an oxidized flavin + H2O = a reduced flavin + O2 + (-)-cotinine
Not balanced or not checked.
Compounds:
- trans-3-hydroxycotinine (MNXM56870; chebi:71182), C10H12N2O2, charge 0, SMILES CN1C(=O)[C@H](O)C[C@H]1C1=CN=CC=C1
- an oxidized flavin (MNXM729100; chebi:60531), C12H8N4O2*, charge -1, SMILES [*]N1C2=CC(C)=C(C)C=C2N=C2C(=O)[N-]C(=O)N=C21
- H2O (WATER; mnx:WATER), H2O, charge 0, SMILES [H]O[H]
- a reduced flavin (MNXM728238; chebi:62787), C12H11N4O2*, charge 0, SMILES [*]N1C2=CC(C)=C(C)C=C2NC2=C1NC(=O)NC2=O
- O2 (MNXM735438; chebi:15379), O2, charge 0, SMILES O=O
- (-)-cotinine (MNXM737419; chebi:68641), C10H12N2O, charge 0, SMILES CN1C(=O)CC[C@H]1C1=CN=CC=C1
EC numbers: 1.14.14.1 (unspecific monooxygenase)

The same reaction in each source database:
- MetaCyc RXN66-161: cotinine + a reduced [NADPH-hemoprotein reductase] + dioxygen => trans-3'-hydroxycotinine + an oxidized [NADPH-hemoprotein reductase] + H2O
